OB inhibition by MM cells
Bone Anabolic Agents for the Treatment of Multiple Myeloma. Sonia Vallet, et al. Cancer Microenviron. 2011 Dec;4(3):339-349. PMC3234318, Fig. 1

Mechanisms of OB inhibition by MM cells. MM cells inhibit OB differentiation by deregulating the WNT and BMP2 signaling pathway via the secretion of inhibitory cytokines, such as DKK1 or Activin. In addition, integrin-mediated cell interactions are responsible for impaired osteoblastogenesis. Inhibition of OB function and induction of apoptosis play also a role in MM-mediated OB impairment

Automatic matches of the figure's words to Homo sapiens gene names (unchecked): IL7, IL3, CCL3, HGF, BMP2, IL27
